A KEGG ortholog group

## Functional classification
  KEGG Orthology (KO) > Brite Hierarchies > Protein families: metabolism > Cytochrome P450
  Enzymes > 1. Oxidoreductases > 1.14  Acting on paired donors, with incorporation or reduction of molecular oxygen > 1.14.14  With reduced flavin or flavoprotein as one donor, and incorporation of one atom of oxygen into the other donor > 1.14.14.159  dolabradiene monooxygenase
  Enzymes > 1. Oxidoreductases > 1.14  Acting on paired donors, with incorporation or reduction of molecular oxygen > 1.14.14  With reduced flavin or flavoprotein as one donor, and incorporation of one atom of oxygen into the other donor > 1.14.14.160  zealexin A1 synthase
  Cytochrome P450 > Cytochrome P450, plant type > CYP71 family

Name of this ortholog: dolabradiene monooxygenase / zealexin A1 synthase
KEGG ortholog K23134
Symbol: CYP71Z16_18
EC: 1.14.14.159, 1.14.14.160

## References
  Mao H et al. Characterization of CYP71Z18 indicates a role in maize zealexin biosynthesis. Phytochemistry 121:4-10 (2016) PMID:26471326 [CYP71Z18]
  Mafu S et al. Discovery, Biosynthesis and Stress-Related Accumulation of Dolabradiene-Derived Defenses in Maize. Plant Physiol 176:2677-2690 (2018) PMID:29475898 [CYP71Z16 CYP71Z18]
